Organism: Mus musculus

Ligands in cell-cell communication lists:
Bmp8a (Bone morphogenetic protein 8A): listed by NicheNet v1; predicted
Cdh23 (Cadherin-23): listed by NicheNet v1; predicted
Cdh4 (Cadherin-4): listed by NicheNet v1; predicted
Celsr1 (Cadherin EGF LAG seven-pass G-type receptor 1): listed by NicheNet v1; predicted
Gpi1: listed by NicheNet v1; predicted
Nmb (Neuromedin-B): listed by NicheNet v1; predicted
Nptn (Neuroplastin): listed by NicheNet v1; predicted
Nrg1 (Pro-neuregulin-1, membrane-bound isoform): listed by NicheNet v1; predicted
Pcdh10: listed by NicheNet v1; predicted
Pcdh15 (Protocadherin-15): listed by NicheNet v1; predicted
Pcdha12: listed by NicheNet v1; predicted
Pcdhga7: listed by NicheNet v1; predicted
Ptprt (Receptor-type tyrosine-protein phosphatase T): listed by NicheNet v1; predicted
Robo2 (Roundabout homolog 2): listed by NicheNet v1; predicted
Sdk2 (Protein sidekick-2): listed by NicheNet v1; predicted
Wnt3 (Proto-oncogene Wnt-3): listed by NicheNet v1; predicted
Wnt3a (Protein Wnt-3a): listed by NicheNet v1; predicted

Receptor: Dlg4
Protein name: MAGUK scaffold protein DLG4